Organism: Bacillus subtilis subsp. subtilis str. 168
Source: CollecTF

Repressed targets (2):
- folEB (BSU03340), GTP cyclohydrolase I: site TAGTAATTATTACGA at NC_000964.3:364219-364233, Beta-gal reporter assay, DNAse footprinting, EMSA, Primer Extension assay, PMID 12426338
- zinU (BSU03360), zinc metallochaperone with NTPase activity: site TCGTAATCATTCTAT at NC_000964.3:366030-366044, Beta-gal reporter assay, DNAse footprinting, EMSA, Primer Extension assay, PMID 12426338; site TTTAAATCGTAATCATTCTA at NC_000964.3:366024-366043, Beta-gal reporter assay, DNAse footprinting, EMSA, PMID 9811636; site AAATCGTAATCATTCTATTTT at NC_000964.3:366027-366047, Beta-gal reporter assay, EMSA, Site directed mutagenesis, PMID 18344368; site AAATCGTAACAATTACGTTTT at NC_000964.3:365797-365817, Beta-gal reporter assay, EMSA, Site directed mutagenesis, PMID 18344368

Regulon: Zur regulon
Regulator gene: P54479, transcriptional regulator (Zn[2+]-binding Fur family)
